Regulon: Zur regulon
Organism: Bacteroides coprophilus DSM 18228
Source: RegPrecise 3
Regulator type: Transcription factor
Regulation mode: repressor
Size: 4 genes in 2 operons
Method: comparative genomics reconstruction; positions are relative to the first gene's start codon
Biological process: Zinc homeostasis
Effector: Zinc ion, (Zn2+)
Regulator family: FUR
Regulator locus tag: BACCOPRO_03123
Regulog: Zur - Bacteroidaceae

Regulated operons:
Operon czcB-czcA-czcC
  Site: TTGCAACCTGCTTGCAA at -102 (score 5.7)
  czcB (BACCOPRO_03244): Zinc efflux system, CzcB protein
  czcA (BACCOPRO_03245): Zinc efflux system, CzcA protein
  czcC (BACCOPRO_03246): Zinc efflux system, CzcC protein
Operon zur
  Site: TTGCAACCCGGTTGCAA at -59 (score 5.9)
  zur (BACCOPRO_03123): Zinc homeostasis transcriptional regulator Zur, Fur family
